Possible Homo sapiens genes, matched automatically to the figure's text: IL1A, FGFR3, CXCL8, IL6, IL1B, TNF

Caption: Nicotinic anti-inflammatory pathways. The inflammatory response to the infection, hemorrhage, or tissue trauma is mediated through the pathways of cytokine HMGB1, TNF, and interleukins which are released from immunized cells of lymph system including spleen tissue. Such immune pathway can be modulated by vagus nerve via its acetylcholine transmitter through either muscarinic or nicotinic receptor. A nicotinic acetylcholine receptor (α7nAChR) agonist, such as nicotine, or transmitter released from vagus nerve stimulation, can inhibit the inflammation through restraining the production of proinflammatory cytokines from lymphocyte macrophage line. As cholinergic selective, nicotine is more efficient than acetylcholine in anti-inflammatory response through α7nAChR-dependent mechanism.
Paper: Novel Insights for Systemic Inflammation in Sepsis and Hemorrhage. Bolin Cai, et al. Mediators Inflamm. 2010;2010:642462. PMC2902015, F1
Pathway figure: Nicotinic anti-inflammatory pathways
